Ortholog: nickel transport system ATP-binding protein
KEGG ortholog K15587
Symbol: nikD, cntD
EC: 7.2.2.11

Pathways
  ABC transporters (map02010)

Functional classification
  KEGG Orthology (KO) > Brite Hierarchies > Protein families: signaling and cellular processes > Transporters
  Enzymes > 7. Translocases > 7.2  Catalysing the translocation of inorganic cations > 7.2.2  Linked to the hydrolysis of a nucleoside triphosphate > 7.2.2.11  ABC-type Ni2+ transporter
  Transporters > ABC transporters, prokaryotic type > Peptide and nickel transporters > Nickel transporter

Genes in model organisms
  Escherichia coli K-12 MG1655: nikD

Cross-references
  COG: COG0444
  GO: 0015413
  TC: 3.A.1.5.3 3.A.1.5.33 3.A.1.5.40 3.A.1.5.43

References
  Navarro C et al. The nik operon of Escherichia coli encodes a periplasmic binding-protein-dependent transport system for nickel. Mol Microbiol 9:1181-91 (1993) PMID:7934931
  Ghssein G et al. Biosynthesis of a broad-spectrum nicotianamine-like metallophore in Staphylococcus aureus. Science 352:1105-9 (2016) doi:10.1126/science.aaf1018
